H2S generation via the transsulfuration pathway
Hydrogen sulfide signaling in mitochondria and disease. Brennah Murphy, et al. FASEB J. 2019 Dec;33(12):13098-13125. PMC6894098, F1

H2S generation via the transsulfuration pathway. The transsulfuration pathway plays a central role in sulfur metabolism and redox regulation in cells. It involves the transfer of sulfur from homocysteine to cysteine through an intermediate (cystathionine) and is the only way in which mammals generate cysteine endogenously. Methionine is converted into homocysteine in a reversible 2-step process involving the enzymatic activity of SAM and S-adenosylhomocysteine (S-AdoCys) (not pictured). Homocysteine is then converted to cystathionine through CBS-mediated condensation of homocysteine and serine or cysteine, which can generate H2O or H2S, respectively. Cystathionine is then acted upon by CSE to generate cysteine and α-ketobutyrate (not pictured). Cysteine can be further acted upon by CBS, CSE, or 3-MST/cysteine aminotransferase (CAT) to generate H2S, as well as other byproducts, such as GSH, pyruvate, and lanthionine. Notably, CSE is responsible for the physiologic clearance of homocysteine and can act on it alone to generate H2S.
